Ligand: Dehydroascorbic acid
Organism: Mus musculus

Receptors in cell-cell communication lists:
Slc2a1 (Solute carrier family 2, facilitated glucose transporter member 1): listed by MEBOCOST; metabolite transporter
Slc2a3 (Solute carrier family 2, facilitated glucose transporter member 3): listed by MEBOCOST; metabolite transporter
Slc2a4 (Solute carrier family 2, facilitated glucose transporter member 4): listed by MEBOCOST; metabolite transporter